Organism: Nitratiruptor sp. (strain SB155-2)

Sub-pathway: L-glutamate 5-semialdehyde from L-glutamate
Step 2 of 2: Gamma-glutamyl phosphate reductase, gene proA (NIS_0861), UniProt A6Q3B4, EC 1.2.1.41
  L-glutamate 5-semialdehyde + phosphate + NADP(+) = L-glutamyl 5-phosphate + NADPH + H(+) [RHEA:19541]
  Location: Cytoplasm
  Evidence for the pathway: by sequence model

Pathway: L-proline biosynthesis (amino-acid biosynthesis) in Nitratiruptor sp. (strain SB155-2).
